MNXR169586: reaction in the MetaNetX namespace

Reaction: (8S,15S)-dihydroperoxy-(5Z,9E,11Z,13E)-eicosatetraenoate = O2 + (8S)-hydroperoxy-(5Z,9E,11Z,14Z)-eicosatetraenoate
Mass and charge balanced.
Compounds:
- (8S,15S)-dihydroperoxy-(5Z,9E,11Z,13E)-eicosatetraenoate (MNXM39469; chebi:133899), C20H31O6, charge -1, SMILES CCCCC[C@@H](/C=C/C=C\C=C\[C@H](C/C=C\CCCC(=O)[O-])OO)OO
- O2 (MNXM735438; chebi:15379), O2, charge 0, SMILES O=O
- (8S)-hydroperoxy-(5Z,9E,11Z,14Z)-eicosatetraenoate (MNXM91461; chebi:75322), C20H31O4, charge -1, SMILES CCCCC/C=C\C/C=C\C=C\[C@H](C/C=C\CCCC(=O)[O-])OO

The same reaction in each source database:
- Rhea 50932: (8S)-hydroperoxy-(5Z,9E,11Z,14Z)-eicosatetraenoate + O2 = (8S,15S)-dihydroperoxy-(5Z,9E,11Z,13E)-eicosatetraenoate
